Zymomonas mobilis ZM4 (BioModels BIOMD0000001088): Biosynthesis of siderophore group nonribosomal peptides
Organism: Zymomonas mobilis
1 reaction.
The model assigns no subsystems; reactions are grouped by the KEGG pathway of their KEGG reaction, so a group may be only a fragment of its pathway.

reaction | equation | compartment | EC | gene rule | PMID
R01717: Isochorismate Synthase | 2 H+;Hydron + Chorismate; Chorismic acid; (3R,4R)-3-[(1-Carboxyethenyl)oxy]-4-hydroxycyclohexa-1,5-diene-1-carboxylate => Isochorismate; Isochorismic acid | cytoplasm | 5.4.4.2 | - | -